Curated chemical-gene interactions, Comparative Toxicogenomics Database
Organism: Homo sapiens

The compound analog results in increased expression of protein:
- CYP1A1, CYP1B1 (PMID 19365803)

The compound analog binds to protein:
- CYP2A13 (PMID 27137136)

Interactions in context:
- [NADP co-treated with CYP2A13 protein] results in increased oxidation of the compound analog (PMID 27137136)

Effects on cell and tissue processes:
- the compound affects developmental growth, in Head (PMID 25140312)
- the compound affects developmental process involved in reproduction, in Body Regions (PMID 32832841)
- the compound results in increased gene expression, in Plasma (PMID 26758679)
- the compound results in increased lipid biosynthetic process, in Body Regions (PMID 32832841)
- the compound results in decreased respiratory system process, in Lung (PMID 26636906)

Compound: Phenanthrenes (MeSH D010616)
